CDSN (corneodesmosin)
Signalling relations curated in SPIKE. Organism: Homo sapiens.

- Interacts with: UBQLN4 (IP) [PMID 16713569]